wcaJ, colanic biosynthesis UDP-glucose lipid carrier transferase (Escherichia coli K-12)
============================================================

Lipid-related gene in the LIPID MAPS Proteome Database (LMP007719). Gene ID 946583. UniProt P71241.

Synonyms: ECK2041; JW2032
Summary: Overexpression causes abnormal biofilm architecture. [More information is available at EcoGene: EG13575]. Inactivation of wcaJ results in an increase in the cellular pool of the colanic acid (CA) synthesis building block GDP-fucose, suggesting that WcaJ is involved in colanic acid synthesis . [More information is available at EcoCyc: G7098].
Catalytic Activity: UDP-glucose + ditrans,octacis-undecaprenyl phosphate = UMP + alpha-D-glucopyranosyl-diphospho- ditrans,octacis-undecaprenol. {ECO:0000269 PubMed:22408159}.
Disruption Phenotype: Cells lacking this gene show a non-mucoid phenotype. {ECO:0000269 PubMed:22408159}.
Function: Is the initiating enzyme for colanic acid (CA) synthesis. Catalyzes the transfer of the glucose-1-phosphate moiety from UDP-Glc onto the carrier lipid undecaprenyl phosphate (C55-P), forming a phosphoanhydride bond yielding to glucosyl- pyrophosphoryl-undecaprenol (Glc-PP-C55). Also possesses a weak galactose-1-P transferase activity. {ECO:0000269 PubMed:22408159}.
Pathway: Exopolysaccharide biosynthesis; colanic acid biosynthesis. {ECO:0000269 PubMed:22408159}.
Similarity: Belongs to the bacterial sugar transferase family. {ECO:0000305}.
Subcellular Location: Cell inner membrane {ECO:0000269 PubMed:22408159}; Multi-pass membrane protein {ECO:0000269 PubMed:22408159}.
GO function: transferase activity, transferring glycosyl groups (IEA)
GO process: colanic acid biosynthetic process (IMP); lipopolysaccharide biosynthetic process (IEA)
GO component: integral component of membrane (IEA); plasma membrane (IEA)
Domains: Bact_transf; EPS_sugar_tfrase; Undecaprenyl-P_gluc_Ptfrase